Pathway: Steroid metabolism
Organism: Drosophila melanogaster (Fruit fly)

Class: Steroid metabolism

Member: NADPH:adrenodoxin oxidoreductase, mitochondrial, gene dare, UniProt Q9V3T9, EC 1.18.1.6
  2 reduced [adrenodoxin] + NADP(+) + H(+) = 2 oxidized [adrenodoxin] + NADPH [RHEA:42312]
  Cofactors: FAD
  Location: Mitochondrion inner membrane; Peripheral membrane protein
  Evidence for the pathway: by similarity
